TAZ1 (SGD:S000006344)
Organism: Saccharomyces cerevisiae S288C
Type: Gene Ontology causal activity model

Annotated activities:
- TAZ1 has 1-acylglycerophosphocholine O-acyltransferase activity [mutant phenotype: PMID 15588229]
- TAZ1 acts in cardiolipin acyl-chain remodeling [mutant phenotype: PMID 14651618]
- TAZ1 acts in phospholipid biosynthetic process [mutant phenotype: PMID 14651618]
- TAZ1 acts in inner mitochondrial membrane organization [mutant phenotype: PMID 14651618]
- TAZ1 acts in ATP synthesis coupled electron transport (occurs in mitochondrion) [mutant phenotype: PMID 15304507]
- TAZ1 acts in mitochondrial respirasome assembly [mutant phenotype: PMID 16135531]
- TAZ1 acts in cardiolipin metabolic process [mutant phenotype: PMID 14651618]
Other statements:
- TAZ1 (located in mitochondrial inner membrane) [direct assay: PMID 16880272]
- TAZ1 (located in mitochondrial outer membrane) [direct assay: PMID 16135531]
- TAZ1 (located in mitochondrion) [high throughput direct assay: PMID 14576278]